Pathway figure: Possible mechanism underlying the therapeutic benefits of LMDIR treatment in AD
Paper: Neuroprotective and Anti-Inflammatory Effects of Low–Moderate Dose Ionizing Radiation in Models of Alzheimer’s Disease. Sujin Kim, et al. Int J Mol Sci. 2020 May;21(10):3678. PMC7279400, Figure 7
Automatic matches of the figure's words to Homo sapiens gene names (unchecked): NFKB1, NFKB2, REL, RELA, RELB, TNF, IL23A, IL18

Caption: A possible mechanism underlying the therapeutic benefits of LMDIR treatment in AD. In the Aβ-overexpressing brains, a vicious cycle between neuronal loss and glial activation is established and promotes the onset of AD. Aβ induces neuronal loss and synaptic degeneration, and the degenerating neurons then release microglial activators, resulting in the activation of glial cells. In addition, activated microglial cells produce neurotoxic cytokines. Interestingly, the NF-κB signaling pathway is associated with upregulation of the pro-inflammatory cytokine from glial cells. LMDIR treatment inhibits neurodegeneration and neuroinflammation by inhibiting the NF-κB signaling pathway. Stimulatory pathways are indicated by + arrows and − arrows indicate inhibitory pathways. Low–moderate dose ionizing radiation (LMDIR); AD, Alzheimer’s disease; Aβ, amyloid-β; NF-κB, nuclear factor kappa-B.
